Pathway figure: Modelfor regulation of HSPC cell fate during development
Paper: Epigenetic regulation of hematopoiesis by DNA methylation. Aniket V Gore, et al. eLife. 2016;5:e11813. PMC4744183, F9
Automatic matches of the figure's words to Homo sapiens gene names (unchecked): NOTCH1, NOTCH2, NOTCH3, MYB, NOTCH4, PSMA7, RUNX1

Caption: (a) Notch-Runx1 signaling controls specification of HSPCs in the ventral wall of the dorsal aorta during early embryogenesis. This signaling pathway initiates HSPC expression of both the key transcription factor Cmyb and the epigenetic regulator Dnmt3bb.1. (b) As development proceeds Runx1 expression is down-regulated and continued maintenance of active Cmyb expression in HSPC depends on Dnmt3bb.1–mediated Cmyb gene body DNA methylation, ensuring maintenance of HSPC cell fate during the Runx1-independent phase.DOI: http://dx.doi.org/10.7554/eLife.11813.020
